crbn (ZFIN:ZDB-GENE-040822-43)
Organism: Danio rerio
Type: Gene Ontology causal activity model

Annotated activities:
- crbn acts causally upstream of or within otic vesicle morphogenesis [PMID 20223979]
- crbn acts causally upstream of or within embryonic pectoral fin morphogenesis [PMID 20223979]
Other statements:
- crbn (part of ubiquitin ligase complex) [PMID 20223979]